Recon3D: Transport, extracellular (part 1 of 15)
Organism: Homo sapiens
2651 reactions and 291 genes.

1. 25-hydroxyvitamin D3 transport from cytoplasm
   25-Hydroxyvitamin D3 [cytosol] -> 25-Hydroxyvitamin D3 [extracellular space]

2. Xenobiotic transport
   2,4 dihydroxy nitrophenol [extracellular space] <-> 2,4 dihydroxy nitrophenol [cytosol]

3. 24,25-Dihydroxyvitamin D2 transport from cytoplasm
   24R,25-Dihyoxyvitamin D2 [cytosol] -> 24R,25-Dihyoxyvitamin D2 [extracellular space]

4. 24,25-Dihydroxyvitamin D3 transport from cytoplasm
   24R,25-Dihydroxyvitamin D3 [cytosol] -> 24R,25-Dihydroxyvitamin D3 [extracellular space]

5. 2-methylcitrate transport via diffusion
   2-Methylcitrate [cytosol] <-> 2-Methylcitrate [extracellular space]

6. 3,4-Dihydroxy-L-phenylalanine transport
   3,4-Dihydroxy-L-phenylalanine [extracellular space] <-> 3,4-Dihydroxy-L-phenylalanine [cytosol]
   Genes: SLC16A10

7. Xenobiotic transport
   4hdebrisoquine c [extracellular space] <-> 4hdebrisoquine c [cytosol]

8. 4-methylpentanal transport
   4-Methylpentanal [cytosol] <-> 4-Methylpentanal [extracellular space]

9. 4-Pyridoxal secretion
   4-Pyridoxate [cytosol] + ATP [cytosol] + H2O [cytosol] -> 4-Pyridoxate [extracellular space] + ADP [cytosol] + H+ [cytosol] + Phosphate [cytosol]

10. 5 alpha dihydrotesterone transport
   5alpha-Dihydrotestosterone [extracellular space] <-> 5alpha-Dihydrotestosterone [cytosol]

11. 5-Formyltetrahydrofolate Transport via Anion Exchange
   5-Formyltetrahydrofolate [extracellular space] + H2O [cytosol] <-> 5-Formyltetrahydrofolate [cytosol] + H2O [extracellular space]
   Genes: SLC19A1 or SLC19A1

12. L arabinitol transport via passive diffusion
   L Arabinitol [cytosol] -> L Arabinitol [extracellular space]

13. Acetone transport via proton symport
   Acetone [extracellular space] + H+ [extracellular space] <-> Acetone [cytosol] + H+ [cytosol]
   Genes: SLC16A1 or SLC16A3 or SLC16A7

14. Blood group intracellular transport
   Type IIIAb [extracellular space] <-> Type IIIAb [cytosol]

15. Blood group intracellular transport
   VI3NeuAc-nLc6Cer [extracellular space] <-> VI3NeuAc-nLc6Cer [cytosol]

16. Adenine transport via diffusion
   Adenine [extracellular space] <-> Adenine [cytosol]
   Genes: SLC29A2

17. Adenosine transport (Na/Adn cotransport)
   Adenosine [extracellular space] + Sodium [extracellular space] -> Adenosine [cytosol] + Sodium [cytosol]
   Genes: SLC28A1 or SLC28A1 or SLC28A3 or SLC28A2

18. Adenosine transport in via proton symport
   Adenosine [extracellular space] + H+ [extracellular space] <-> Adenosine [cytosol] + H+ [cytosol]
   Genes: SLC28A3 or SLC29A4

19. Adenosine facilated transport in cytosol
   Adenosine [extracellular space] <-> Adenosine [cytosol]
   Genes: SLC29A2 or SLC29A1

20. ADPribose transport
   ADPribose [extracellular space] -> ADPribose [cytosol]
   Genes: CD38

21. Glucuronidated compound transport
   Etiocholan-3alpha-ol-17-one 3-glucuronide [cytosol] + ATP [cytosol] + H2O [cytosol] -> ADP [cytosol] + Etiocholan-3alpha-ol-17-one 3-glucuronide [extracellular space] + H+ [cytosol] + Phosphate [cytosol]
   Genes: ABCC1

22. Aldosterone transport
   Aldstrn c [cytosol] <-> Aldstrn c [extracellular space]

23. Glucuronidated compound transport
   Androsterone glucuronide [cytosol] + ATP [cytosol] + H2O [cytosol] -> ADP [cytosol] + Androsterone glucuronide [extracellular space] + H+ [cytosol] + Phosphate [cytosol]
   Genes: ABCC1

24. Xenobiotic transport
   Antipyrene c [extracellular space] <-> Antipyrene c [cytosol]

25. L arabinoase extracellular transport
   L-Arabinose [extracellular space] <-> L-Arabinose [cytosol]

26. L-ascorbate transport via facilitated diffusion
   L-Ascorbate [extracellular space] <-> L-Ascorbate [cytosol]

27. L-ascorbate transport via proton symport
   L-Ascorbate [extracellular space] + Sodium [extracellular space] <-> L-Ascorbate [cytosol] + Sodium [cytosol]
   Genes: SLC23A2 or SLC23A1 or SLC23A2 or SLC23A1

28. Alpha-tocotrienol (Vit. E) transport
   Alpha-Tocotrienol [extracellular space] -> Alpha-Tocotrienol [cytosol]

29. Beta-Tocopherol (Vit. E) transport
   Beta-Tocopherol [extracellular space] -> Beta-Tocopherol [cytosol]

30. Beta-carotene transport via diffusion
   Beta-Carotene [extracellular space] <-> Beta-Carotene [cytosol]

31. Crmp hs transport
   Ceramide 1-phosphate [cytosol] <-> Ceramide 1-phosphate [extracellular space]

32. Cortisol transport
   Crtsl c [extracellular space] <-> Crtsl c [cytosol]

33. Chondroitin sulfate C transport, golgi to extracellular
   Chondroitin sulfate C (GalNAc6S-GlcA) proteoglycan [golgi apparatus] -> Chondroitin sulfate C (GalNAc6S-GlcA) proteoglycan [extracellular space]

34. Chondroitin sulfate D transport, golgi to extracellular
   Chondroitin sulfate D (GlcNAc6S-GlcA2S) proteoglycan [golgi apparatus] -> Chondroitin sulfate D (GlcNAc6S-GlcA2S) proteoglycan [extracellular space]

35. Cyanide transport via diffusion (extracellular to cytosol)
   Hydrogen cyanide [extracellular space] <-> Hydrogen cyanide [cytosol]

36. Cytidine facilated transport in cytosol
   Cytidine [extracellular space] <-> Cytidine [cytosol]
   Genes: SLC29A2 or SLC29A1

37. Cytidine transport in via proton symport
   Cytidine [extracellular space] + H+ [extracellular space] <-> Cytidine [cytosol] + H+ [cytosol]
   Genes: SLC28A3

38. Deoxycytidine transport via diffusion
   Deoxycytidine [extracellular space] <-> Deoxycytidine [cytosol]
   Genes: SLC29A2

39. Deoyguanosine transport via diffusion
   Deoxyguanosine [extracellular space] <-> Deoxyguanosine [cytosol]
   Genes: SLC29A2

40. D lactate transport via proton symport
   H+ [extracellular space] + D-Lactate [extracellular space] <-> H+ [cytosol] + D-Lactate [cytosol]
   Genes: SLC16A7 or SLC16A8 or SLC16A1 or SLC16A3

41. Xenobiotic transport
   Dmantipyrine c [extracellular space] <-> Dmantipyrine c [cytosol]

42. 2,6 dimethylheptanoyl carnitine transport
   2,6 dimethylheptanoyl carnitine [cytosol] <-> 2,6 dimethylheptanoyl carnitine [extracellular space]

43. Deoxyuridine transport via diffusion
   Deoxyuridine [extracellular space] <-> Deoxyuridine [cytosol]
   Genes: SLC29A2

44. Xenobiotic transport
   Ebastine c [extracellular space] <-> Ebastine c [cytosol]

45. Transport of Estradiol
   Estradiol c [extracellular space] <-> Estradiol c [cytosol]

46. Glucuronidated compound transport
   ATP [cytosol] + 16-Glucuronide-estriol [cytosol] + H2O [cytosol] -> ADP [cytosol] + 16-Glucuronide-estriol [extracellular space] + H+ [cytosol] + Phosphate [cytosol]
   Genes: ABCC1

47. ABC transporter
   ATP [cytosol] + Estrone 3-glucosiduronic acid [cytosol] + H2O [cytosol] -> ADP [cytosol] + Estrone 3-glucosiduronic acid [extracellular space] + H+ [cytosol] + Phosphate [cytosol]
   Genes: ABCC3 or ABCC3 or ABCC3

48. Iron  II  transport
   Fe2+ [extracellular space] -> Fe2+ [cytosol]

49. D-fructose transport in via uniport
   D-Fructose [extracellular space] <-> D-Fructose [cytosol]
   Genes: SLC2A8 or SLC2A2 or SLC2A7 or SLC2A5 or SLC2A11

50. D-fructose transport  via sodium cotransport
   D-Fructose [extracellular space] + Sodium [extracellular space] <-> D-Fructose [cytosol] + Sodium [cytosol]
   Genes: SLC5A10 or SLC5A9

51. Blood group intracellular transport
   Lea glycolipid [extracellular space] <-> Lea glycolipid [cytosol]

52. Blood group intracellular transport
   (Gal)2 (GalNAc)1 (Glc)1 (GlcNAc)1 (LFuc)2 (Cer)1 [extracellular space] <-> (Gal)2 (GalNAc)1 (Glc)1 (GlcNAc)1 (LFuc)2 (Cer)1 [cytosol]

53. Blood group intracellular transport
   IV3-a-NeuAc,III3-a-Fuc-nLc4Cer [extracellular space] <-> IV3-a-NeuAc,III3-a-Fuc-nLc4Cer [cytosol]

54. Blood group intracellular transport
   IV3-a-Neu5Ac,III4-a-Fuc-Lc4Cer [extracellular space] <-> IV3-a-Neu5Ac,III4-a-Fuc-Lc4Cer [cytosol]

55. Blood group intracellular transport
   V3Fuc,III3Fuc-nLc6Cer [extracellular space] <-> V3Fuc,III3Fuc-nLc6Cer [cytosol]

56. Blood group intracellular transport
   (Gal)4 (Glc)1 (GlcNAc)3 (LFuc)3 (Cer)1 [extracellular space] <-> (Gal)4 (Glc)1 (GlcNAc)3 (LFuc)3 (Cer)1 [cytosol]

57. Blood group intracellular transport
   (Gal)3 (Glc)1 (GlcNAc)2 (LFuc)3 (Cer)1 [extracellular space] <-> (Gal)3 (Glc)1 (GlcNAc)2 (LFuc)3 (Cer)1 [cytosol]

58. Transport of Fucosyl Galactosylgloboside
   Fucosyl galactosylgloboside (homo sapiens) [cytosol] <-> Fucosyl galactosylgloboside (homo sapiens) [extracellular space]

59. Transport of Gal-GlcNac-Gal Globoside
   Gal-GlcNAc-Gal globoside (homo sapiens) [cytosol] <-> Gal-GlcNAc-Gal globoside (homo sapiens) [extracellular space]

60. Blood group intracellular transport
   (Gal)6 (Glc)1 (GlcNAc)3 (LFuc)2 (Cer)1 [extracellular space] <-> (Gal)6 (Glc)1 (GlcNAc)3 (LFuc)2 (Cer)1 [cytosol]

61. Galactose transport (uniport)
   D-Galactose [extracellular space] <-> D-Galactose [cytosol]
   Genes: SLC2A8 or SLC2A1 or SLC2A3 or SLC2A2 or SLC2A10

62. Galactose transport via sodium symport
   D-Galactose [extracellular space] + Sodium [extracellular space] <-> D-Galactose [cytosol] + Sodium [cytosol]
   Genes: SLC5A2 or SLC5A9 or SLC5A10

63. D-galactose transport  via proton symport
   D-Galactose [extracellular space] + 2 H+ [extracellular space] <-> D-Galactose [cytosol] + 2 H+ [cytosol]
   Genes: SLC5A1

64. Globoside transport
   Globoside (homo sapiens) [cytosol] <-> Globoside (homo sapiens) [extracellular space]

65. Gd1b2 hs transport
   GD1beta (homo sapiens) [cytosol] <-> GD1beta (homo sapiens) [extracellular space]

66. Gd1c hs  transport
   GD1c (homo sapiens) [cytosol] <-> GD1c (homo sapiens) [extracellular space]

67. GLYBt4 LPAREN 2 RPAREN r
   Glycine betaine [extracellular space] + 2 Sodium [extracellular space] <-> Glycine betaine [cytosol] + 2 Sodium [cytosol]
   Genes: SLC6A12

68. Betaine Transport by Bgt
   Chloride [extracellular space] + Glycine betaine [extracellular space] + Sodium [extracellular space] <-> Chloride [cytosol] + Glycine betaine [cytosol] + Sodium [cytosol]
   Genes: SLC6A12

69. GLYt7 LPAREN 211 RPAREN r
   Chloride [extracellular space] + Glycine [extracellular space] + 2 Sodium [extracellular space] <-> Chloride [cytosol] + Glycine [cytosol] + 2 Sodium [cytosol]
   Genes: SLC6A9 or SLC6A9

70. Bicarbonate transport (Cl-/HCO3- exchange)
   Chloride [cytosol] + Bicarbonate [extracellular space] <-> Chloride [extracellular space] + Bicarbonate [cytosol]
   Genes: SLC4A2 or SLC4A9 or SLC4A1 or SLC4A3 or SLC4A3

71. Chloride transport via bicarbonate countertransport (2:1)
   2 Chloride [extracellular space] + Bicarbonate [cytosol] -> 2 Chloride [cytosol] + Bicarbonate [extracellular space]
   Genes: SLC26A6 or SLC26A6 or SLC26A6

72. K+-Cl- cotransporter (NH4+)
   Chloride [extracellular space] + Ammonium [extracellular space] <-> Chloride [cytosol] + Ammonium [cytosol]
   Genes: SLC12A4 or SLC12A7 or SLC12A6

73. K+-Cl- cotransport
   Chloride [extracellular space] + Potassium [extracellular space] <-> Chloride [cytosol] + Potassium [cytosol]
   Genes: SLC12A7 or SLC12A5 or SLC12A6 or SLC12A4

74. Na+-K+-Cl- cotransport (NH4+)
   2 Chloride [extracellular space] + Sodium [extracellular space] + Ammonium [extracellular space] <-> 2 Chloride [cytosol] + Sodium [cytosol] + Ammonium [cytosol]
   Genes: SLC12A1 or SLC12A2

75. Major Facilitator(MFS) TCDB:2.A.1.14.6
   Chloride [extracellular space] <-> Chloride [cytosol]
   Genes: CFTR

76. GABA Transport by Bgt
   4-Aminobutanoate [extracellular space] + Chloride [extracellular space] + Sodium [extracellular space] <-> 4-Aminobutanoate [cytosol] + Chloride [cytosol] + Sodium [cytosol]
   Genes: SLC6A12

77. GABA Secretion via Secretory Vesicle (ATP Driven)
   4-Aminobutanoate [cytosol] + ATP [cytosol] + H2O [cytosol] -> 4-Aminobutanoate [extracellular space] + ADP [cytosol] + H+ [cytosol] + Phosphate [cytosol]
   Genes: SLC32A1

78. 4 aminobutyrate reversible transport in via proton symport
   4-Aminobutanoate [extracellular space] + H+ [extracellular space] <-> 4-Aminobutanoate [cytosol] + H+ [cytosol]
   Genes: SLC36A1

79. ABUTt4 LPAREN 2 RPAREN r
   4-Aminobutanoate [extracellular space] + 2 Sodium [extracellular space] <-> 4-Aminobutanoate [cytosol] + 2 Sodium [cytosol]
   Genes: SLC6A1 or SLC6A11 or SLC6A13 or SLC6A12

80. HMR 9604
   4-Aminobutanoate [extracellular space] + 2 Chloride [extracellular space] + 3 Sodium [extracellular space] -> 4-Aminobutanoate [cytosol] + 2 Chloride [cytosol] + 3 Sodium [cytosol]
   Genes: SLC6A12

81. Transport of L-Cysteate, Taurine Transport System
   L-Cysteate [extracellular space] + Chloride [extracellular space] + 2 Sodium [extracellular space] <-> L-Cysteate [cytosol] + Chloride [cytosol] + 2 Sodium [cytosol]

82. Isovalerylglycine Transport, Extracellular
   Isovalerylglycine [cytosol] + Chloride [cytosol] + 3 Sodium [cytosol] <-> Isovalerylglycine [extracellular space] + Chloride [extracellular space] + 3 Sodium [extracellular space]
   Genes: SLC6A5

83. Chloride transport via oxalate countertransport (2:1)
   2 Chloride [extracellular space] + Oxalate [cytosol] -> 2 Chloride [cytosol] + Oxalate [extracellular space]
   Genes: SLC26A6 or SLC26A6 or SLC26A6

84. GLYt7 LPAREN 311 RPAREN r
   Chloride [extracellular space] + Glycine [extracellular space] + 3 Sodium [extracellular space] <-> Chloride [cytosol] + Glycine [cytosol] + 3 Sodium [cytosol]
   Genes: SLC6A5

85. Transport of 3-Ureidopropionate
   N-Carbamoyl-beta-alanine [extracellular space] + Chloride [extracellular space] + 2 Sodium [extracellular space] <-> N-Carbamoyl-beta-alanine [cytosol] + Chloride [cytosol] + 2 Sodium [cytosol]

86. Transport of 3-Ureidopropionate
   N-Carbamoyl-beta-alanine [extracellular space] <-> N-Carbamoyl-beta-alanine [cytosol]

87. Transport of 3-Ureidopropionate
   N-Carbamoyl-beta-alanine [extracellular space] + H+ [extracellular space] <-> N-Carbamoyl-beta-alanine [cytosol] + H+ [cytosol]

88. Malonate Transport, Antiport with Chloride
   Malonate; propanedioate [cytosol] + Chloride [extracellular space] <-> Malonate; propanedioate [extracellular space] + Chloride [cytosol]

89. Malonate Transport, Antiport with Bicarbonate
   Malonate; propanedioate [cytosol] + Bicarbonate [extracellular space] <-> Malonate; propanedioate [extracellular space] + Bicarbonate [cytosol]

90. HMR 7903
   Malonate; propanedioate [cytosol] <-> Malonate; propanedioate [extracellular space]

91. Bilirubin beta-diglucuronide transport via bicarbonate countertransport
   Bilirubin beta-diglucuronide [extracellular space] + Bicarbonate [cytosol] <-> Bilirubin beta-diglucuronide [cytosol] + Bicarbonate [extracellular space]
   Genes: SLCO1B1

92. Resistance-Nodulation-Cell Division (RND) TCDB:2.A.60.1.5
   Bilirubin beta-diglucuronide [extracellular space] + Reduced glutathione [cytosol] + Bicarbonate [cytosol] <-> Bilirubin beta-diglucuronide [cytosol] + Reduced glutathione [extracellular space] + Bicarbonate [extracellular space]
   Genes: SLCO1B1

93. Organic anion transporter 5 Utilized transport
   Bilirubin beta-diglucuronide [extracellular space] <-> Bilirubin beta-diglucuronide [cytosol]
   Genes: SLC22A10

94. Bilirubin beta-diglucuronide transport MDR
   ATP [cytosol] + Bilirubin beta-diglucuronide [cytosol] + H2O [cytosol] -> ADP [cytosol] + Bilirubin beta-diglucuronide [extracellular space] + H+ [cytosol] + Phosphate [cytosol]
   Genes: ABCC1 or ABCC2 or ABCC3

95. Resistance-Nodulation-Cell Division (RND) TCDB:2.A.60.1.5
   Glutathionyl-leuc4 [cytosol] + Bilirubin beta-diglucuronide [extracellular space] + Bicarbonate [cytosol] -> Glutathionyl-leuc4 [extracellular space] + Bilirubin beta-diglucuronide [cytosol] + Bicarbonate [extracellular space]
   Genes: SLCO1B1

96. Resistance-Nodulation-Cell Division (RND) TCDB:2.A.60.1.14
   Glutathionyl-leuc4 [extracellular space] + Bicarbonate [extracellular space] + Serotonin [cytosol] -> Glutathionyl-leuc4 [cytosol] + Bicarbonate [cytosol] + Serotonin [extracellular space]
   Genes: SLCO1A2

97. ATP-Binding Cassette (ABC) Tcdb:3.A.1.208.15
   Glutathionyl-leuc4 [cytosol] + ATP [cytosol] + H2O [cytosol] -> Glutathionyl-leuc4 [extracellular space] + ADP [cytosol] + H+ [cytosol] + Phosphate [cytosol]
   Genes: ABCC5

98. Resistance-Nodulation-Cell Division (RND) TCDB:2.A.60.1.14
   Glutathionyl-leuc4 [extracellular space] + Acetylcholine [cytosol] + Bicarbonate [extracellular space] -> Glutathionyl-leuc4 [cytosol] + Acetylcholine [extracellular space] + Bicarbonate [cytosol]
   Genes: SLCO1A2

99. Resistance-Nodulation-Cell Division (RND) TCDB:2.A.60.1.14
   Glutathionyl-leuc4 [cytosol] + Cholate c [extracellular space] + Bicarbonate [cytosol] -> Glutathionyl-leuc4 [extracellular space] + Cholate c [cytosol] + Bicarbonate [extracellular space]
   Genes: SLCO1A2

100. Resistance-Nodulation-Cell Division (RND) TCDB:2.A.60.1.14
   Glutathionyl-leuc4 [extracellular space] + Bicarbonate [extracellular space] + Histamine extracellular [cytosol] -> Glutathionyl-leuc4 [cytosol] + Bicarbonate [cytosol] + Histamine extracellular [extracellular space]
   Genes: SLCO1A2

101. Resistance-Nodulation-Cell Division (RND) TCDB:2.A.60.1.14
   Lithocholate [extracellular space] + Glutathionyl-leuc4 [cytosol] + Bicarbonate [cytosol] -> Lithocholate [cytosol] + Glutathionyl-leuc4 [extracellular space] + Bicarbonate [extracellular space]
   Genes: SLCO1A2

102. Transport of Lithocholate, Active Transport
   Lithocholate [cytosol] + ATP [cytosol] + H2O [cytosol] -> Lithocholate [extracellular space] + ADP [cytosol] + H+ [cytosol] + Phosphate [cytosol]
   Genes: ABCB11 or ABCC3 or ABCC11

103. Resistance-Nodulation-Cell Division (RND) TCDB:2.A.60.1.14
   Lithocholate [extracellular space] + S-glutathionyl-2-4-dinitrobenzene [cytosol] + Bicarbonate [cytosol] -> Lithocholate [cytosol] + S-glutathionyl-2-4-dinitrobenzene [extracellular space] + Bicarbonate [extracellular space]
   Genes: SLCO1A2

104. Transport of Lithocholate, Sodium Symport
   Lithocholate [cytosol] + Sodium [cytosol] <-> Lithocholate [extracellular space] + Sodium [extracellular space]
   Genes: SLC10A1

105. Resistance-Nodulation-Cell Division (RND) TCDB:2.A.60.1.14
   Lithocholate [extracellular space] + Reduced glutathione [cytosol] + Bicarbonate [cytosol] <-> Lithocholate [cytosol] + Reduced glutathione [extracellular space] + Bicarbonate [extracellular space]
   Genes: SLCO1A2

106. Resistance-Nodulation-Cell Division (RND) TCDB:2.A.60.1.14
   Cholate c [extracellular space] + Reduced glutathione [cytosol] + Bicarbonate [cytosol] <-> Cholate c [cytosol] + Reduced glutathione [extracellular space] + Bicarbonate [extracellular space]
   Genes: SLCO1A2

107. Cholate transport via bicarbonate countertransport
   Cholate c [extracellular space] + Bicarbonate [cytosol] <-> Cholate c [cytosol] + Bicarbonate [extracellular space]
   Genes: SLCO1A2 or SLCO1B1

108. ABC bile acid transporter
   ATP [cytosol] + Cholate c [cytosol] + H2O [cytosol] -> ADP [cytosol] + Cholate c [extracellular space] + H+ [cytosol] + Phosphate [cytosol]
   Genes: ABCC3 or ABCB11 or ABCC3 or ABCC3

109. Resistance-Nodulation-Cell Division (RND) TCDB:2.A.60.1.14
   S-glutathionyl-ethacrynic-acid [cytosol] + Cholate c [extracellular space] + Bicarbonate [cytosol] -> S-glutathionyl-ethacrynic-acid [extracellular space] + Cholate c [cytosol] + Bicarbonate [extracellular space]
   Genes: SLCO1A2

110. Resistance-Nodulation-Cell Division (RND) TCDB:2.A.60.1.14
   S-glutathionyl-ethacrynic-acid [extracellular space] + Bicarbonate [extracellular space] + Histamine extracellular [cytosol] -> S-glutathionyl-ethacrynic-acid [cytosol] + Bicarbonate [cytosol] + Histamine extracellular [extracellular space]
   Genes: SLCO1A2

111. ATP-Binding Cassette (ABC) Tcdb:3.A.1.208.15
   S-glutathionyl-ethacrynic-acid [cytosol] + ATP [cytosol] + H2O [cytosol] -> S-glutathionyl-ethacrynic-acid [extracellular space] + ADP [cytosol] + H+ [cytosol] + Phosphate [cytosol]
   Genes: ABCC5

112. Resistance-Nodulation-Cell Division (RND) TCDB:2.A.60.1.14
   S-glutathionyl-ethacrynic-acid [extracellular space] + Bicarbonate [extracellular space] + Norepinephrine [cytosol] -> S-glutathionyl-ethacrynic-acid [cytosol] + Bicarbonate [cytosol] + Norepinephrine [extracellular space]
   Genes: SLCO1A2

113. Resistance-Nodulation-Cell Division (RND) TCDB:2.A.60.1.14
   Chenodeoxycholate [extracellular space] + S-glutathionyl-ethacrynic-acid [cytosol] + Bicarbonate [cytosol] -> Chenodeoxycholate [cytosol] + S-glutathionyl-ethacrynic-acid [extracellular space] + Bicarbonate [extracellular space]
   Genes: SLCO1A2

114. Formation of Sulfochenodeoxycholate
   Chenodeoxycholate + 3'-Phosphoadenylyl sulfate -> Sulfochenodeoxycholate + H+ + Adenosine 3',5'-bisphosphate  (cytosol)
   Genes: SULT2A1

115. Transport of Bile Acid, Sulfochenodeoxycholate, Active Transport
   Sulfochenodeoxycholate [cytosol] + ATP [cytosol] + H2O [cytosol] -> Sulfochenodeoxycholate [extracellular space] + ADP [cytosol] + H+ [cytosol] + Phosphate [cytosol]
   Genes: ABCC3 or ABCC3 or ABCC3 or ABCC4 or ABCC2 or ABCG2

116. Glycoside-Pentoside-Hexuronide (GPH):Cation Symporter TCDB:2.A.28.1.1
   Sulfochenodeoxycholate [extracellular space] + 2 Sodium [extracellular space] -> Sulfochenodeoxycholate [cytosol] + 2 Sodium [cytosol]
   Genes: SLC10A1

117. Chenodeoxycholic acid 3-sulfate transport via bicarbonate countertransport
   Sulfochenodeoxycholate [extracellular space] + Bicarbonate [cytosol] <-> Sulfochenodeoxycholate [cytosol] + Bicarbonate [extracellular space]
   Genes: SLCO1B3 or SLCO1B1

118. Dehydroepiandrosterone sulfate transport via bicarbonate countertransport
   Dehydroepiandrosterone sulfate [extracellular space] + Bicarbonate [cytosol] <-> Dehydroepiandrosterone sulfate [cytosol] + Bicarbonate [extracellular space]
   Genes: SLCO2B1 or SLCO1A2 or SLCO1B3 or SLCO1B1

119. Dhea Transport by ABCa11
   ATP [cytosol] + Dehydroepiandrosterone sulfate [cytosol] + H2O [cytosol] -> ADP [cytosol] + Dehydroepiandrosterone sulfate [extracellular space] + H+ [cytosol] + Phosphate [cytosol]
   Genes: ABCC11

120. Resistance-Nodulation-Cell Division (RND) TCDB:2.A.60.1.5
   Glutathionyl-leuc4 [cytosol] + Dehydroepiandrosterone sulfate [extracellular space] + Bicarbonate [cytosol] -> Glutathionyl-leuc4 [extracellular space] + Dehydroepiandrosterone sulfate [cytosol] + Bicarbonate [extracellular space]
   Genes: SLCO1B1

121. Resistance-Nodulation-Cell Division (RND) TCDB:2.A.60.1.14
   Glutathionyl-leuc4 [extracellular space] + Bicarbonate [extracellular space] + Norepinephrine [cytosol] -> Glutathionyl-leuc4 [cytosol] + Bicarbonate [cytosol] + Norepinephrine [extracellular space]
   Genes: SLCO1A2

122. Resistance-Nodulation-Cell Division (RND) TCDB:2.A.60.1.14
   Glycolithocholate [extracellular space] + Glutathionyl-leuc4 [cytosol] + Bicarbonate [cytosol] -> Glycolithocholate [cytosol] + Glutathionyl-leuc4 [extracellular space] + Bicarbonate [extracellular space]
   Genes: SLCO1A2

123. Resistance-Nodulation-Cell Division (RND) TCDB:2.A.60.1.14
   Glycolithocholate [extracellular space] + Reduced glutathione [cytosol] + Bicarbonate [cytosol] <-> Glycolithocholate [cytosol] + Reduced glutathione [extracellular space] + Bicarbonate [extracellular space]
   Genes: SLCO1A2

124. Resistance-Nodulation-Cell Division (RND) TCDB:2.A.60.1.14
   Reduced glutathione [cytosol] + Bicarbonate [cytosol] + Taurocholic acid [extracellular space] <-> Reduced glutathione [extracellular space] + Bicarbonate [extracellular space] + Taurocholic acid [cytosol]
   Genes: SLCO1A2

125. Resistance-Nodulation-Cell Division (RND) TCDB:2.A.60.1.14
   Sulfoglycolithocholate(2-) [extracellular space] + Reduced glutathione [cytosol] + Bicarbonate [cytosol] <-> Sulfoglycolithocholate(2-) [cytosol] + Reduced glutathione [extracellular space] + Bicarbonate [extracellular space]
   Genes: SLCO1A2

126. Resistance-Nodulation-Cell Division (RND) TCDB:2.A.60.1.14
   2-[(4R)-4-[(1S,2S,5R,7R,10R,11S,14R,15R)-2,15-dimethyl-5-(sulfonatooxy)tetracyclo[8.7.0.0^{2,7}.0^{11,15}]heptadecan-14-yl]pentanamido]ethane-1-sulfonate [extracellular space] + Reduced glutathione [cytosol] + Bicarbonate [cytosol] <-> 2-[(4R)-4-[(1S,2S,5R,7R,10R,11S,14R,15R)-2,15-dimethyl-5-(sulfonatooxy)tetracyclo[8.7.0.0^{2,7}.0^{11,15}]heptadecan-14-yl]pentanamido]ethane-1-sulfonate [cytosol] + Reduced glutathione [extracellular space] + Bicarbonate [extracellular space]
   Genes: SLCO1A2

127. Resistance-Nodulation-Cell Division (RND) TCDB:2.A.60.1.14
   Bilirubin cytosol [extracellular space] + Reduced glutathione [cytosol] + Bicarbonate [cytosol] <-> Bilirubin cytosol [cytosol] + Reduced glutathione [extracellular space] + Bicarbonate [extracellular space]
   Genes: SLCO1A2

128. Bilirubin transport via bicarbonate countertransport
   Bilirubin cytosol [extracellular space] + Bicarbonate [cytosol] <-> Bilirubin cytosol [cytosol] + Bicarbonate [extracellular space]
   Genes: SLCO1B1

129. Estrone 3-sulfate transport via bicarbonate countertransport
   Estrone 3-sulfate [extracellular space] + Bicarbonate [cytosol] <-> Estrone 3-sulfate [cytosol] + Bicarbonate [extracellular space]
   Genes: SLCO2B1 or SLCO1B1 or SLCO1C1 or SLCO1A2 or SLCO3A1 or SLCO4A1 or SLCO1B3

130. Organic anion transporter 5 Utilized transport
   Estrone 3-sulfate [extracellular space] <-> Estrone 3-sulfate [cytosol]
   Genes: SLC22A10

131. Estrone-Sulphate Transport by ABCa11
   ATP [cytosol] + Estrone 3-sulfate [cytosol] + H2O [cytosol] -> ADP [cytosol] + Estrone 3-sulfate [extracellular space] + H+ [cytosol] + Phosphate [cytosol]
   Genes: ABCC11

132. Estrone-3-sulfate transport via sodium cotransport
   Estrone 3-sulfate [extracellular space] + 2 Sodium [extracellular space] -> Estrone 3-sulfate [cytosol] + 2 Sodium [cytosol]
   Genes: SLC10A1

133. Resistance-Nodulation-Cell Division (RND) TCDB:2.A.60.1.5
   S-glutathionyl-ethacrynic-acid [cytosol] + Estrone 3-sulfate [extracellular space] + Bicarbonate [cytosol] -> S-glutathionyl-ethacrynic-acid [extracellular space] + Estrone 3-sulfate [cytosol] + Bicarbonate [extracellular space]
   Genes: SLCO1B1

134. Resistance-Nodulation-Cell Division (RND) TCDB:2.A.60.1.14
   S-glutathionyl-ethacrynic-acid [extracellular space] + Acetylcholine [cytosol] + Bicarbonate [extracellular space] -> S-glutathionyl-ethacrynic-acid [cytosol] + Acetylcholine [extracellular space] + Bicarbonate [cytosol]
   Genes: SLCO1A2

135. Resistance-Nodulation-Cell Division (RND) TCDB:2.A.60.1.14
   S-glutathionyl-ethacrynic-acid [cytosol] + Bicarbonate [cytosol] + Taurochenodeoxycholate [extracellular space] -> S-glutathionyl-ethacrynic-acid [extracellular space] + Bicarbonate [extracellular space] + Taurochenodeoxycholate [cytosol]
   Genes: SLCO1A2

136. Resistance-Nodulation-Cell Division (RND) TCDB:2.A.60.1.14
   S-glutathionyl-ethacrynic-acid [extracellular space] + Dopamine [cytosol] + Bicarbonate [extracellular space] -> S-glutathionyl-ethacrynic-acid [cytosol] + Dopamine [extracellular space] + Bicarbonate [cytosol]
   Genes: SLCO1A2

137. Resistance-Nodulation-Cell Division (RND) TCDB:2.A.60.1.14
   Ursodeoxycholate [extracellular space] + S-glutathionyl-ethacrynic-acid [cytosol] + Bicarbonate [cytosol] -> Ursodeoxycholate [cytosol] + S-glutathionyl-ethacrynic-acid [extracellular space] + Bicarbonate [extracellular space]
   Genes: SLCO1A2

138. Ursodeoxycholic acid transport via bicarbonate countertransport
   Ursodeoxycholate [extracellular space] + Bicarbonate [cytosol] <-> Ursodeoxycholate [cytosol] + Bicarbonate [extracellular space]
   Genes: SLCO1B3 or SLCO1B1 or SLC51B or SLC51A

139. Transport of Bile Acid, Ursodeoxycholate, Active Transport
   Ursodeoxycholate [cytosol] + ATP [cytosol] + H2O [cytosol] -> Ursodeoxycholate [extracellular space] + ADP [cytosol] + H+ [cytosol] + Phosphate [cytosol]
   Genes: ABCC3 or ABCB11 or ABCC3 or ABCC3 or ABCC2 or ABCC4

140. Resistance-Nodulation-Cell Division (RND) TCDB:2.A.60.1.14
   Ursodeoxycholate [extracellular space] + Reduced glutathione [cytosol] + Bicarbonate [cytosol] -> Ursodeoxycholate [cytosol] + Reduced glutathione [extracellular space] + Bicarbonate [extracellular space]
   Genes: SLCO1A2

141. Resistance-Nodulation-Cell Division (RND) TCDB:2.A.60.1.14
   Reduced glutathione [cytosol] + Bicarbonate [cytosol] + Triiodothyronine [extracellular space] <-> Reduced glutathione [extracellular space] + Bicarbonate [extracellular space] + Triiodothyronine [cytosol]
   Genes: SLCO1A2

142. Resistance-Nodulation-Cell Division (RND) TCDB:2.A.60.1.14
   Reverse-triiodthyronine [extracellular space] + Reduced glutathione [cytosol] + Bicarbonate [cytosol] <-> Reverse-triiodthyronine [cytosol] + Reduced glutathione [extracellular space] + Bicarbonate [extracellular space]
   Genes: SLCO1A2

143. Organic anion transporter 5 Utilized transport
   Reverse-triiodthyronine [extracellular space] <-> Reverse-triiodthyronine [cytosol]
   Genes: SLC22A10

144. Resistance-Nodulation-Cell Division (RND) TCDB:2.A.60.1.5
   Reduced glutathione [cytosol] + Bicarbonate [cytosol] + Leukotriene E4 cytosol [extracellular space] <-> Reduced glutathione [extracellular space] + Bicarbonate [extracellular space] + Leukotriene E4 cytosol [cytosol]
   Genes: SLCO1B1

145. Resistance-Nodulation-Cell Division (RND) TCDB:2.A.60.1.5
   Bilirubin monoglucuronide [extracellular space] + Reduced glutathione [cytosol] + Bicarbonate [cytosol] <-> Bilirubin monoglucuronide [cytosol] + Reduced glutathione [extracellular space] + Bicarbonate [extracellular space]
   Genes: SLCO1B1

146. Bilirubin monoglucuronide transport MDR
   ATP [cytosol] + Bilirubin monoglucuronide [cytosol] + H2O [cytosol] -> ADP [cytosol] + Bilirubin monoglucuronide [extracellular space] + H+ [cytosol] + Phosphate [cytosol]
   Genes: ABCC1

147. Resistance-Nodulation-Cell Division (RND) TCDB:2.A.60.1.5
   S-glutathionyl-2-4-dinitrobenzene [cytosol] + Bilirubin monoglucuronide [extracellular space] + Bicarbonate [cytosol] -> S-glutathionyl-2-4-dinitrobenzene [extracellular space] + Bilirubin monoglucuronide [cytosol] + Bicarbonate [extracellular space]
   Genes: SLCO1B1

148. Resistance-Nodulation-Cell Division (RND) TCDB:2.A.60.1.14
   S-glutathionyl-2-4-dinitrobenzene [extracellular space] + Bicarbonate [extracellular space] + Norepinephrine [cytosol] -> S-glutathionyl-2-4-dinitrobenzene [cytosol] + Bicarbonate [cytosol] + Norepinephrine [extracellular space]
   Genes: SLCO1A2

149. Resistance-Nodulation-Cell Division (RND) TCDB:2.A.60.1.14
   S-glutathionyl-2-4-dinitrobenzene [cytosol] + Bicarbonate [cytosol] + Taurochenodeoxycholate [extracellular space] -> S-glutathionyl-2-4-dinitrobenzene [extracellular space] + Bicarbonate [extracellular space] + Taurochenodeoxycholate [cytosol]
   Genes: SLCO1A2

150. Resistance-Nodulation-Cell Division (RND) TCDB:2.A.60.1.14
   S-glutathionyl-2-4-dinitrobenzene [extracellular space] + Bicarbonate [extracellular space] + Serotonin [cytosol] -> S-glutathionyl-2-4-dinitrobenzene [cytosol] + Bicarbonate [cytosol] + Serotonin [extracellular space]
   Genes: SLCO1A2

151. Resistance-Nodulation-Cell Division (RND) TCDB:2.A.60.1.14
   Glycolithocholate [extracellular space] + S-glutathionyl-2-4-dinitrobenzene [cytosol] + Bicarbonate [cytosol] -> Glycolithocholate [cytosol] + S-glutathionyl-2-4-dinitrobenzene [extracellular space] + Bicarbonate [extracellular space]
   Genes: SLCO1A2

152. Resistance-Nodulation-Cell Division (RND) TCDB:2.A.60.1.14
   S-glutathionyl-2-4-dinitrobenzene [extracellular space] + Acetylcholine [cytosol] + Bicarbonate [extracellular space] -> S-glutathionyl-2-4-dinitrobenzene [cytosol] + Acetylcholine [extracellular space] + Bicarbonate [cytosol]
   Genes: SLCO1A2

153. Resistance-Nodulation-Cell Division (RND) TCDB:2.A.60.1.14
   Ursodeoxycholate [extracellular space] + S-glutathionyl-2-4-dinitrobenzene [cytosol] + Bicarbonate [cytosol] -> Ursodeoxycholate [cytosol] + S-glutathionyl-2-4-dinitrobenzene [extracellular space] + Bicarbonate [extracellular space]
   Genes: SLCO1A2

154. Resistance-Nodulation-Cell Division (RND) TCDB:2.A.60.1.14
   S-glutathionyl-2-4-dinitrobenzene [extracellular space] + Bicarbonate [extracellular space] + Histamine extracellular [cytosol] -> S-glutathionyl-2-4-dinitrobenzene [cytosol] + Bicarbonate [cytosol] + Histamine extracellular [extracellular space]
   Genes: SLCO1A2

155. Resistance-Nodulation-Cell Division (RND) TCDB:2.A.60.1.14
   Tauroursodeoxycholate [extracellular space] + S-glutathionyl-2-4-dinitrobenzene [cytosol] + Bicarbonate [cytosol] -> Tauroursodeoxycholate [cytosol] + S-glutathionyl-2-4-dinitrobenzene [extracellular space] + Bicarbonate [extracellular space]
   Genes: SLCO1A2

156. Resistance-Nodulation-Cell Division (RND) TCDB:2.A.60.1.14
   S-glutathionyl-2-4-dinitrobenzene [extracellular space] + Dopamine [cytosol] + Bicarbonate [extracellular space] -> S-glutathionyl-2-4-dinitrobenzene [cytosol] + Dopamine [extracellular space] + Bicarbonate [cytosol]
   Genes: SLCO1A2

157. Resistance-Nodulation-Cell Division (RND) TCDB:2.A.60.1.14
   S-glutathionyl-2-4-dinitrobenzene [cytosol] + Sulfochenodeoxycholate [extracellular space] + Bicarbonate [cytosol] -> S-glutathionyl-2-4-dinitrobenzene [extracellular space] + Sulfochenodeoxycholate [cytosol] + Bicarbonate [extracellular space]
   Genes: SLCO1A2

158. Leukotriene C4 transport via bicarbonate countertransport
   Bicarbonate [cytosol] + Leukotriene C4 ER [extracellular space] <-> Bicarbonate [extracellular space] + Leukotriene C4 ER [cytosol]
   Genes: SLCO1B1 or SLCO1B3

159. Prostaglandin transport via bicarbonate countertransport
   Bicarbonate [cytosol] + Prostaglandin E1 [extracellular space] <-> Bicarbonate [extracellular space] + Prostaglandin E1 [cytosol]
   Genes: SLCO2A1

160. Prostaglandin transport via bicarbonate countertransport
   Bicarbonate [cytosol] + Prostaglandin E2 [extracellular space] <-> Bicarbonate [extracellular space] + Prostaglandin E2 [cytosol]
   Genes: SLCO4A1 or SLCO2A1 or SLCO3A1 or SLCO1A2

161. Prostaglandin I2 transport
   Bicarbonate [cytosol] + Prostaglandin I2 [extracellular space] <-> Bicarbonate [extracellular space] + Prostaglandin I2 [cytosol]

162. Taurocholate transport via bicarbonate countertransport
   Bicarbonate [cytosol] + Taurocholic acid [extracellular space] <-> Bicarbonate [extracellular space] + Taurocholic acid [cytosol]
   Genes: SLCO4A1 or SLCO1A2 or SLCO1B3 or SLCO1B1

163. T4 transport via bicarbonate countertransport
   Bicarbonate [cytosol] + L-Thyroxine [extracellular space] <-> Bicarbonate [extracellular space] + L-Thyroxine [cytosol]
   Genes: SLCO1C1 or SLCO1A2 or SLCO4A1 or SLCO1B1

164. Resistance-Nodulation-Cell Division (RND) TCDB:2.A.60.1.14
   Reduced glutathione [cytosol] + Bicarbonate [cytosol] + Norepinephrine [extracellular space] <-> Reduced glutathione [extracellular space] + Bicarbonate [extracellular space] + Norepinephrine [cytosol]
   Genes: SLCO1A2

165. Resistance-Nodulation-Cell Division (RND) TCDB:2.A.60.1.14
   Reduced glutathione [cytosol] + Bicarbonate [cytosol] + Serotonin [extracellular space] <-> Reduced glutathione [extracellular space] + Bicarbonate [extracellular space] + Serotonin [cytosol]
   Genes: SLCO1A2

166. Resistance-Nodulation-Cell Division (RND) TCDB:2.A.60.1.2
   Arachidonic acid [extracellular space] + Reduced glutathione [cytosol] + Bicarbonate [cytosol] <-> Arachidonic acid [cytosol] + Reduced glutathione [extracellular space] + Bicarbonate [extracellular space]
   Genes: SLCO2A1

167. Fatty acid transport via diffusion
   Arachidonic acid [extracellular space] <-> Arachidonic acid [cytosol]
   Genes: SLC27A5

168. Fatty acid electroneutral transport
   Arachidonic acid [cytosol] + Sodium [cytosol] <-> Arachidonic acid [extracellular space] + Sodium [extracellular space]
   Genes: SLC27A5

169. Resistance-Nodulation-Cell Division (RND) TCDB:2.A.60.1.5
   S-glutathionyl-2-4-dinitrobenzene [cytosol] + Arachidonic acid [extracellular space] + Bicarbonate [cytosol] -> S-glutathionyl-2-4-dinitrobenzene [extracellular space] + Arachidonic acid [cytosol] + Bicarbonate [extracellular space]
   Genes: SLCO1B1

170. ATP-binding Cassette (ABC) TCDB:3.A.1.211.1
   Arachidonic acid [cytosol] + ATP [cytosol] + H2O [cytosol] -> ADP [cytosol] + Arachidonic acid [extracellular space] + H+ [cytosol] + Phosphate [cytosol]
   Genes: ABCA1

171. Arachidonate (N-C18:1) Transport by FATP
   Arachidonic acid [extracellular space] + ATP [cytosol] + CoA [cytosol] -> AMP [cytosol] + C20:4-CoA [cytosol] + Diphosphate [cytosol]
   Genes: SLC27A1 or SLC27A4